MNXR115777: chondroitin-glucuronate 5-epimerase

Reaction: chondroitin-[core protein] (MNXM1134217) = dermatan-[core protein] (MNXM5123)
Mass and charge balanced.
Compounds:
- chondroitin-[core protein] (MNXM1134217; metacycM:Chondroitin-Protein), C54H79N3O44*3, charge -3, SMILES [*]N[C@@H](CO[C@@H]1OC[C@@H](O[C@@H]2O[C@H](CO)[C@H](O)[C@H](O[C@@H]3O[C@H](CO)[C@H](O)[C@H](O[C@@H]4O[C@H](C(=O)[O-])[C@@H](O[C@@H]5O[C@H](CO)[C@H](O)[C@H](O[C@@H]6O[C@H](C(=O)[O-])[C@@H](O[C@@H]7O[C@H](CO)[C@H](O)[C@H](OC8O[C@H](C(=O)[O-])[C@@H](O[*])[C@H](O)[C@H]8O)[C@H]7NC(C)=O)[C@H](O)[C@H]6O)[C@H]5NC(C)=O)[C@H](O)[C@H]4O)[C@H]3O)[C@H]2O)[C@H](O)[C@H]1O)C([*])=O
- dermatan-[core protein] (MNXM5123; metacycM:DERMATAN-L-IDURONATE), C54H79N3O44*3, charge -3, SMILES [*]N[C@@H](CO[C@@H]1OC[C@@H](O[C@@H]2O[C@H](CO)[C@H](O)[C@H](O[C@@H]3O[C@H](CO)[C@H](O)[C@H](O[C@@H]4O[C@@H](C(=O)[O-])[C@@H](O[C@@H]5O[C@H](CO)[C@H](O)[C@H](O[C@@H]6O[C@@H](C(=O)[O-])[C@@H](O[C@@H]7O[C@H](CO)[C@H](O)[C@H](O[C@@H]8O[C@@H](C(=O)[O-])[C@@H](O[*])[C@H](O)[C@H]8O)[C@H]7NC(C)=O)[C@H](O)[C@H]6O)[C@H]5NC(C)=O)[C@H](O)[C@H]4O)[C@H]3O)[C@H]2O)[C@H](O)[C@H]1O)C([*])=O
EC numbers: 5.1.3.19 (chondroitin-glucuronate 5-epimerase)

The same reaction in each source database:
- MetaCyc CHONDROITIN-GLUCURONATE-5-EPIMERASE-RXN: chondroitin-[core protein] => dermatan-[core protein]
